L-rhamnosyl-3-hydroxydecanoyl-3-hydroxydecanoate (cpd17081) in ModelSEED biochemistry

formula C26H48O9, charge 0

Formed in:
- H+ + dTDP-4-oxo-L-rhamnose + 3-hydroxydecanoyl-3-hydroxydecanoate <=> dTDP + L-rhamnosyl-3-hydroxydecanoyl-3-hydroxydecanoate (rxn13903)
Consumed in:
- H+ + dTDP-4-oxo-L-rhamnose + L-rhamnosyl-3-hydroxydecanoyl-3-hydroxydecanoate <=> dTDP + L-rhamnosyl-Lrhamnosyl-3-hydroxydecanoyl-3-hydroxydecanoate (rxn13904)